EC 1.5.3.12: dihydrobenzophenanthridine oxidase (BRENDA)
Reaction: dihydrochelirubine + O2 + H+ = chelirubine + H2O2
Class: Oxidoreductases > Acting on the CH-NH group of donors > With oxygen as acceptor
Synonyms: DBO, DBOX, DHBP, Oxidase, dihydrobenzophenanthridine
KEGG pathways: Biosynthesis of secondary metabolites; Isoquinoline alkaloid biosynthesis
MetaCyc pathways: chelerythrine biosynthesis; sanguinarine and macarpine biosynthesis

Protein in Papaver somniferum: studied in [Psenak 1991, Hagel 2012]
Natural substrates and products in Papaver somniferum: (RS)-canadine + O2 -> berberine + H2O2 [Hagel 2012]; (RS)-tetrahydrocolumbamine + O2 -> ? [Hagel 2012]; (RS)-tetrahydropalmitine + O2 -> ? [Hagel 2012]; (RS)-tetrahydropapaverine + O2 -> papaverine + H2O2 [Hagel 2012]; (S)-scoulerine + O2 -> ? (DBOX does not fully aromatize the C-ring of (S)-scoulerine but instead catalyzes a two-electron oxidation) [Hagel 2012]; (S)-stylopine + O2 -> ? [Hagel 2012]; dihydrochelerythrine + O2 -> chelerythine + H2O2 [Hagel 2012]; dihydrosanguinarine + O2 -> sanguinarine + H2O2 (best substrate) [Hagel 2012]; the recombinant enzyme preferentially catalyzes the oxidation of dihydrosanguinarine to sanguinarine but also converts (RS)-tetrahydropapaverine to papaverine and several protoberberine alkaloids to oxidized forms, including (RS)-canadine to berberine [Hagel 2012]
Substrates and products in Papaver somniferum: dihydrosanguinarine + O2 -> sanguinarine + H2O2 [Psenak 1991]; (RS)-tetrahydropapaverine + O2 -> ? [Hagel 2012]; dihydrochelerythrine + O2 -> ? [Hagel 2012]; substrate specificity, overview [Hagel 2012]
Cofactors in Papaver somniferum: FAD (flavoprotein) [Hagel 2012]
KM in Papaver somniferum: 0.146 mM for (S)-scoulerine (pH 8.8, 37°C) [Hagel 2012]; 0.201 mM for Dihydrosanguinarine (pH 8.8, 37°C) [Hagel 2012]
Function in Papaver somniferum: malfunction (virus-induced gene silencing to reduce DBOX transcript levels results in a corresponding reduction in sanguinarine, dihydrosanguinarine, and papaverine accumulation in opium poppy roots) [Hagel 2012]; metabolism (DBOX as a multifunctional oxidative enzyme in benzylisoquinoline alkaloid metabolism, overview. The two-electron oxidation of dihydrosanguinarine catalyzed by dihydrobenzophenanthridine oxidase is the final step in sanguinarine biosynthesis. The formation of the fully conjugated ring system in sanguinarine is similar to the four-electron oxidations of (S)-canadine to berberine and (S)-tetrahydropapaverine to papaverine) [Hagel 2012]
Source tissue in Papaver somniferum: cell culture (elicited cell suspension) [Psenak 1991]; cell culture (elicited tissues) [Psenak 1991]; flower bud (very low level compared to roots) [Hagel 2012]; leaf (very low level compared to roots) [Hagel 2012]; enzyme expression patterns, overview [Hagel 2012]; root (predominantly) [Hagel 2012]; seedling [Hagel 2012]; stem (very low level compared to roots) [Hagel 2012]
Variants in Papaver somniferum: baculo virus-induced gene silencing in planta using Agrobacterium tumefaciens strain GV3101 transfection to reduce DBOX transcript levels, real-time quantitative PCR expression analysis [Hagel 2012]
pH optimum in Papaver somniferum: 8.8 (assay at) [Hagel 2012]
Temperature optimum in Papaver somniferum: 37 °C (assay at) [Hagel 2012]
Cloning in Papaver somniferum: DNA and amino acid sequence determination and analysis, phylogenetic tree, quantitative real-time quantitative PCR expression analysis, expression in Pichia pastoris [Hagel 2012]
Names used in Papaver somniferum: DBOX [Hagel 2012]

Protein in Sanguinaria canadensis: studied in [Ignatov 1996, Arakawa 1992, Psenak 1991, Ignatov 1997]
Natural substrates and products in Sanguinaria canadensis: dihydrosanguinarine + O2 -> sanguinarine + H2O2 (last step in the biogenesis of sanguinarine) [Ignatov 1996]; dihydrosanguinarine + O2 -> sanguinarine + H2O2 (induced in a dose-dependent and time-dependent manner up to 4fold to 14fold, respectively when the cells are treated with jasmonate or with acetylsalicylic acid) [Ignatov 1996]; one of the enzymes that catalyzes a later step in the biogenesis of benzo(c)phenanthridine alkaloids [Arakawa 1992]
Substrates and products in Sanguinaria canadensis: dihydrosanguinarine + O2 -> sanguinarine + H2O2 [Ignatov 1996, Arakawa 1992, Psenak 1991]; dihydrochelerythrine + O2 -> chelerythrine + H2O2 [Arakawa 1992]; Dihydromacarpine + O2 <=> Macarpine + H2O2 [Arakawa 1992]; no reaction with: dihydronorsanguinarine, ajmalicine [Arakawa 1992]
Metals and ions in Sanguinaria canadensis: copper (might be a copper metalloenzyme) [Arakawa 1992]
Inhibitors (-) in Sanguinaria canadensis: 1,4-DL-dithiothreitol [Arakawa 1992]; dicoumarin [Arakawa 1992]; diethyldithiocarbamate [Arakawa 1992]; dithiothreitol [Arakawa 1992]; glutathione [Arakawa 1992]; iodoacetamide [Arakawa 1992]; KCN [Arakawa 1992]; mercaptoethanol [Arakawa 1992]; Sodium azide [Arakawa 1992]
KM in Sanguinaria canadensis: 0.006 mM for Dihydromacarpine (dihydrosanguinarine) [Arakawa 1992]; 0.012 mM for Dihydrochelerythrine [Arakawa 1992]
Specific activity in Sanguinaria canadensis: sensitive, rapid and convenient fluorimetric assay [Psenak 1991]
Source tissue in Sanguinaria canadensis: cell culture [Ignatov 1996]; cell culture (elicited cells) [Arakawa 1992]; cell culture (elicited cell suspension) [Psenak 1991, Ignatov 1997]; cell culture (elicited tissues) [Psenak 1991]
Subunits in Sanguinaria canadensis: a major component of MW 77000 and two minor components with MW between 59000 and 67000 are detected by SDS-PAGE [Arakawa 1992]; x * 77000, SDS-PAGE, the lower MW bands include enzymes of the polyphenol oxidase family that copurify with dihydrobenzophenanthridine oxidase [Ignatov 1997]
Molecular weight in Sanguinaria canadensis: 77000 Da (x * 77000, SDS-PAGE, the lower MW bands include enzymes of the polyphenol oxidase family that copurify with dihydrobenzophenanthridine oxidase) [Ignatov 1997]
pH optimum in Sanguinaria canadensis: 7 [Arakawa 1992]
pH range in Sanguinaria canadensis: 6-8.5 (about 50% of maximal activity at pH 6.0 and 8.5) [Arakawa 1992]

Protein in Eschscholzia californica: studied in [Schumacher 1988]
Natural substrates and products in Eschscholzia californica: Dihydromacarpine + O2 -> ? (terminal step in the formation of benzophenanthridine alkaloids containing methylene dioxy substitutions in ring A and D) [Schumacher 1988]
Substrates and products in Eschscholzia californica: dihydrochelirubine + O2 -> chelirubine + H2O2 [Schumacher 1988]; Dihydromacarpine + O2 -> Macarpine + H2O2 [Schumacher 1988]; dihydrosanguinarine + O2 -> sanguinarine + H2O2 [Schumacher 1988]
Cofactors in Eschscholzia californica: flavin (inhibition pattern indicates the presence of bound flavine) [Schumacher 1988]
Inhibitors (-) in Eschscholzia californica: dicoumarin [Schumacher 1988]; morin [Schumacher 1988]
KM in Eschscholzia californica: 0.006 mM for Dihydromacarpine [Schumacher 1988]; 0.008 mM for dihydrochelirubine [Schumacher 1988]; 0.016 mM for Dihydrosanguinarine [Schumacher 1988]
Source tissue in Eschscholzia californica: cell culture (elicited cell suspension) [Schumacher 1988]
Molecular weight in Eschscholzia californica: 56000 Da (gel filtration) [Schumacher 1988]
pH optimum in Eschscholzia californica: 7 [Schumacher 1988]
pH range in Eschscholzia californica: 5.5-8 (about 50% of maximal activity at pH 5.5 and 8.0) [Schumacher 1988]
Temperature optimum in Eschscholzia californica: 45 °C [Schumacher 1988]
Purification in Eschscholzia californica: partial [Schumacher 1988]

Protein in Argemone mexicana: studied in [Guizar-Gonzalez 2016]
Natural substrates and products in Argemone mexicana: dihydrosanguinarine + O2 -> sanguinarine + H2O2 (the enzyme catalyses the last reaction of sanguinarine formation) [Guizar-Gonzalez 2016]
Substrates and products in Argemone mexicana: dihydrosanguinarine + O2 -> sanguinarine + H2O2 [Guizar-Gonzalez 2016]
Expression in Argemone mexicana: up-regulated (enzyme activity increases in the yeast extract-exposed cultures, but not in the methyl jasmonate-exposed cultures. There is a slight increase in activity during the first 24 h, whereas maximal response occurred at 48 h and it was maintained for up 72 h) [Guizar-Gonzalez 2016]
Source tissue in Argemone mexicana: cell culture [Guizar-Gonzalez 2016]
Names used in Argemone mexicana: DBO [Guizar-Gonzalez 2016]

References:
[Ignatov 1996] Ignatov, A.; Clark, W.G.; Cline, S.D.; Psenak, M.; Krueger, R.J.; Coscia, C.J. Elicitation of dihydrobenzophenanthridine oxidase in Sanguinaria canadensis cell culture (1996), Phytochemistry, 43, 1141-1144.
[Schumacher 1988] Schumacher, H.M.; Zenk, M.H. Partial purification and characterization of dihydrobenzophenanthridine oxidase from Eschscholtzia californica cell suspension cultures (1988), Plant Cell Rep., 7, 43-46.
[Arakawa 1992] Arakawa, H.; Clark, W.G.; Psenak, M.; Coscia, C.J. Purification and characterization of dihydrobenzophenanthridine oxidase from elicited Sanguinaria canadensis cell cultures (1992), Arch. Biochem. Biophys., 299, 1-7.
[Psenak 1991] Psenak, M. A fluorimetric assay of dihydrobenzophenanthridine oxidase (1991), Biologia (Bratisl. ), 46, 1109-1112.
[Ignatov 1997] Ignatov, A.; Neuman, M.C.; Barg, R.; Krueger, R.J.; Coscia, C.J. Immunoblot analyses of the elicited Sanguinaria canadensis enzyme, dihydrobenzophenanthridine oxidase: evidence for resolution from a polyphenol oxidase isozyme (1997), Arch. Biochem. Biophys., 347, 208-212.
[Hagel 2012] Hagel, J.M.; Beaudoin, G.A.; Fossati, E.; Ekins, A.; Martin, V.J.; Facchini, P.J. Characterization of a flavoprotein oxidase from opium poppy catalyzing the final steps in sanguinarine and papaverine biosynthesis (2012), J. Biol. Chem., 287, 42972-42983.
[Guizar-Gonzalez 2016] Guizar-Gonzalez, C.; Monforte-Gonzalez, M.; Vazquez-Flota, F. Yeast extract induction of sanguinarine biosynthesis is partially dependent on the octadecanoic acid pathway in cell cultures of Argemone mexicana L., the Mexican poppy (2016), Biotechnol. Lett., 38, 1237-1242 .